# hemoglobin subunit zeta
KEGG ortholog K13826
Symbol: HBZ

Functional classification:
  KEGG Orthology (KO) > Not Included in Pathway or Brite > Unclassified: signaling and cellular processes > Others

Genes in model organisms:
  Homo sapiens (human): HBZ
  Mus musculus (house mouse): Hba-x
  Rattus norvegicus (rat): Hbz
  Danio rerio (zebrafish): hbae1.3, hbaa1, hbae1.1, hbaa2, hbae1.2

References:
  Proudfoot NJ et al. The structure of the human zeta-globin gene and a closely linked, nearly identical pseudogene. Cell 31:553-63 (1982) PMID:6297773
